Pathway: L-valine biosynthesis
Organism: Aeropyrum pernix (strain ATCC 700893 / DSM 11879 / JCM 9820 / NBRC 100138 / K1)

Class: Amino-acid biosynthesis

Sub-pathway: L-valine from pyruvate
Step 3 of 4: Dihydroxy-acid dehydratase, gene ilvD (APE_0013.1), UniProt Q9YG88, EC 4.2.1.9
  (2R)-2,3-dihydroxy-3-methylbutanoate => 3-methyl-2-oxobutanoate + H2O [RHEA:24809]
  (2R,3R)-2,3-dihydroxy-3-methylpentanoate => (S)-3-methyl-2-oxopentanoate + H2O [RHEA:27694]
  Cofactors: [2Fe-2S] cluster, Mg(2+)
  Function: Functions in the biosynthesis of branched-chain amino acids. Catalyzes the dehydration of (2R,3R)-2,3-dihydroxy-3-methylpentanoate (2,3-dihydroxy-3-methylvalerate) into 2-oxo-3-methylpentanoate (2-oxo-3-methylvalerate) and of (2R)-2,3-dihydroxy-3-methylbutanoate (2,3-dihydroxyisovalerate) into 2-oxo-3-methylbutanoate (2-oxoisovalerate), the penultimate precursor to L-isoleucine and L-valine, respectively.
  Evidence for the pathway: by sequence model
